ZNF346 (Homo sapiens): relations recorded in Comparative Toxicogenomics Database
Pathway Commons computed the links between genes from records about chemicals. Many just mean that two genes share a chemical or a treatment in the cited papers.

ZNF346 has its expression controlled by NOG [PMID 27188386].
ZNF346 has its state changed by OGA.
ZNF346 is affected by Arsenic [PMID 25304211]; N(alpha)-methyl-L-tryptophan [PMID 31054353]; T-2 toxin [PMID 34581912]; aristolochic acid A [PMID 33212167]; atrazine [PMID 22378314]; bisphenol A [PMID 29275510, 31601247]; cannabidiol [PMID 33244087]; dorsomorphin [PMID 27188386]; enzyme inhibitor [PMID 23301498]; fulvestrant [PMID 31601247]; ivermectin [PMID 32959892]; ribonucleotide; valproic acid [PMID 23179753, 26272509, 27188386, 28001369].